PCSK9
Organism: Homo sapiens
Protein name: Proprotein convertase subtilisin/kexin type 9

Receptors in cell-cell communication lists:
1. VLDLR (Very low-density lipoprotein receptor): listed by Baccin 2019 (via LIANA), CellTalkDB, Cellinker (via LIANA), EMBRACE (via LIANA), LIANA consensus, LRdb, NicheNet v2, OmniPath ligrecextra, Ramilowski 2015, connectomeDB2020, iTALK; secreted ligand; literature supported; PMID 17452316, 29209441
2. LDLR (Low-density lipoprotein receptor): listed by CellTalkDB, Cellinker (via LIANA), LIANA consensus, LRdb, NicheNet v2, OmniPath ligrecextra; inhibition; PMID 18250299, 18753623, 24440079, 29209441, 22081141, 19001363, 23085658, 17435765, 25613181, 19224862
3. APLP2 (Amyloid beta precursor like protein 2): listed by CellTalkDB, LIANA consensus, NicheNet v2; PMID 28495363
4. CD36 (Platelet glycoprotein 4): listed by Cellinker (via LIANA), LIANA consensus, NicheNet v2
5. CD81 (CD81 antigen): listed by Cellinker (via LIANA), LIANA consensus, NicheNet v2
6. LRP1 (Prolow-density lipoprotein receptor-related protein 1): listed by CellTalkDB, LIANA consensus, NicheNet v2; PMID 28495363
7. LRP8 (Low-density lipoprotein receptor-related protein 8): listed by Cellinker (via LIANA), LIANA consensus, NicheNet v2
8. SORT1 (Sortilin): listed by CellTalkDB, LIANA consensus, NicheNet v2; PMID 24506872